Organism: Rattus norvegicus
Source: PhosphoSitePlus regulatory sites

Modified sites with a known effect (6):
- K87 ubiquitylation: HRYIEVFkSHRTEMD | function: protein stabilization | process: RNA splicing, induced | PMID 25959059
- K87 acetylation: HRYIEVFkSHRTEMD | function: protein stabilization | process: RNA splicing, induced | PMID 25959059
- K98 acetylation: TEMDWVLkHSGPNSA | function: protein stabilization | process: RNA splicing, induced | PMID 25959059
- K98 ubiquitylation: TEMDWVLkHSGPNSA | function: protein stabilization | process: RNA splicing, induced | PMID 25959059
- K224 acetylation: RRYIGIVkQAGLDRM | function: protein stabilization | process: RNA splicing, induced | PMID 25959059
- K224 ubiquitylation: RRYIGIVkQAGLDRM | function: protein stabilization | process: RNA splicing, induced | PMID 25959059

Protein: Hnrnpf (heterogeneous nuclear ribonucleoprotein F)
Protein type: RNA splicing; RNA-binding; Spliceosome
UniProt: Q794E4
